ETFB
Organism: Homo sapiens
Identifier: P38117
Protein name: Electron transfer flavoprotein subunit beta

Regulation collected from pathway and interaction resources:
- ETFBKMT (Electron transfer flavoprotein beta subunit lysine methyltransferase) inhibits ETFB [SIGNOR; PMID 25416781]
- Signalling regulators without a cited paper, each activates ETFB: ETFDH [Wang]
- Small molecules without a cited paper, each acts on ETFB: 6442177, 6918289 [CancerDrugsDB]
- Methylation at Lys200 by ETFBKMT [SIGNOR; PMID 25416781]
- Methylation at Lys203 by ETFBKMT [SIGNOR; PMID 25416781]
- Binding partners, no direction known: ETFRF1 [HINT, IntAct; PMID 27499296, 33961781]

Intercellular roles and location: intracellular